PLA2G1B
Type: protein
Organism: Homo sapiens
Identifier: P04054
Protein name: Phospholipase A2

Curated causal relations that act on it:
GRPR (Gastrin-releasing peptide receptor) up-regulates PLA2G1B by binding.
  Evidence (PMID 17251915; Homo sapiens): Grpr stimulation activates phospholipase a2 (pla2) and cyclooxygenase 2 (cox2), which leads to prostaglandin e2 (pge2) production and ep receptor stimulation.

Varespladib (chemical) down-regulates PLA2G1B by chemical inhibition.
  Evidence (Other; Homo sapiens; Selleck)